# fepDGC

Organism: Escherichia coli K-12 MG1655
Source: RegulonDB 14.5
Location: 619384-622189, reverse strand
Promoter sequences: the transcription start is the capital letter

Genes in order:
1. fepD (b0590): ferric enterobactin ABC transporter membrane subunit FebD
2. fepG (b0589): ferric enterobactin ABC transporter membrane subunit FepG
3. fepC (b0588): ferric enterobactin ABC transporter ATP binding subunit

Transcription units:
- fepD, fepG, fepC, from promoter fepDp2 (sigma70), start -3 from fepD, sequence acatgctaacatatccaaataagatcgataacgataattaatttcattatcatggaagttCgtatgtctggttctgttgcc. Unrated evidence, PMID 1838574.
- fepD, fepG, fepC, from promoter fepDp1 (sigma70), start -45 from fepD, sequence tgccttgccatcaaatattttaaatacctattcttaggctgcacatgctaacatatccaaAtaagatcgataacgataatt; repressed by [2Fe-2S] cluster. Unrated evidence, PMID 1838574.
